HPR
Organism: Homo sapiens
Protein name: Haptoglobin-related protein

Receptors in cell-cell communication lists:
- ASGR1 (Asialoglycoprotein receptor 1): listed by OmniPath ligrecextra
- ASGR2 (Asialoglycoprotein receptor 2): listed by OmniPath ligrecextra